Caption: Furan fatty acids biosynthetic pathway. Shown is the activity of UfaM as a SAM-dependent methylase that produces 11Me-12t-18:1 from vaccenic acid (18:1) (). In this work, 11Me-12t-18:1 is shown to be converted into 11Me-10t,12t-18:2 in a reaction that is catalyzed by a newly identified fatty acyl desaturase (UfaD). These results also show that 11Me-10t,12t-18:2 is converted into 9M5-FuFA ( and ) in an O2-dependent reaction catalyzed by UfaO. Finally, 9D5-FuFA is shown to be produced directly from 9M5-FuFA by a (–) newly identified methylase, FufM ().
Paper: A bacterial biosynthetic pathway for methylated furan fatty acids. Rachelle A. S. Lemke, et al. J Biol Chem. 2020 Jul 17;295(29):9786-9801. PMC7380195, F1
Pathway figure: Furan fatty acids biosynthetic pathway
